# EDRF1 (erythroid differentiation regulatory factor 1)

Organism: Homo sapiens
Source: CollecTRI2
Regulator class: candidate transcription cofactor
Content: signed links from curated resources and from text mining of abstracts (ExTRI2); counts in brackets are statements of an increase or a decrease

Activated targets (2):
- HBA2 (hemoglobin subunit alpha 2): ExTRI2 (2 up, 0 down); PMID 18759052, 12609092, 16200778
- HBG1 (hemoglobin subunit gamma 1): ExTRI2; PMID 12609092

Targets with no sign in the literature, given a positive sign by the database's default rules (6):
- FOS (Fos proto-oncogene, AP-1 transcription factor subunit): ExTRI2; PMID 18759052
- GATA1 (GATA binding protein 1): ExTRI2; PMID 18759052, 37534186
- KIT (KIT proto-oncogene, receptor tyrosine kinase): ExTRI2; PMID 18759052
- MYC (MYC proto-oncogene, bHLH transcription factor): ExTRI2; PMID 18759052
- EPOR (erythropoietin receptor): ExTRI2; PMID 16200778, 12609092
- JUN (Jun proto-oncogene, AP-1 transcription factor subunit): ExTRI2; PMID 18759052
